VCP-UBXN6 AAA ATPase complex
Organism: Homo sapiens
Complex Portal accession: CPX-8133
Also called: VCP-OTUD2 complex

A type II AAA ATPase that is involved in the dislocation/extraction step of its substrate proteins from cellular structures or multiprotein complexes into the cytosol where they are largely degraded by the proteasome. Promotes PRKN (O60260)-dependent mitophagy by specifically recognizing damaged mitochondria undergoing autophagic clearance.

Properties: VCP has two AAA domains, D1 and D2 that form two stacked hexameric rings with a central channel. Substrate proteins are unfolded, or stripped from partners or membranes, by inserting them into the D1 pore and threading them through the central channel followed by ejection from the D2 pore. The active hexamer is in a stair-case configuration that enables threading to be driven by a hand-over-hand mechanism in which ATP hydrolysis in the subunit at the bottom of the VCP spiral triggers the detachment of this subunit from the spiral and induces its reattachment to the substrate peptide at the top.

Gene Ontology: ATPase complex (GO:1904949); ATP hydrolysis activity (GO:0016887); protein unfolding (GO:0043335); ubiquitin binding (GO:0043130); mitophagy (GO:0000423)

Components:
1. VCP (Transitional endoplasmic reticulum ATPase, UniProt P55072), 6 copies
2. UBXN6 (UBX domain-containing protein 6, UniProt Q9BZV1)

EC: 3.6.4.6
Rhea reactions: RHEA:13065
Evidence: physical interaction evidence used in manual assertion (ECO:0000353); intact:EBI-2106280
References: PMID 19818707, PMID 36825201, PMID 28819009, PMID 31847414, PMID 30120381